Reaction: H2O + beta-L-Aspartyl-L-leucine <-> L-Leucine + L-Aspartate (SABIO-RK)

Escherichia coli: beta-aspartyl-peptidase (EC 3.4.19.5), iaaA (P37595). Source: Isoaspartyl dipeptidase activity of plant-type asparaginases (PMID 11988085).
  - H2O + beta-L-Aspartyl-L-leucine => L-Aspartate + L-Leucine; recombinant; pH 7.4, 35 °C; Vmax/Km(beta-L-Aspartyl-L-leucine) 5.767 l g^-1 s^-1, Km(beta-L-Aspartyl-L-leucine) 0.00052 M, Vmax 0.003 mol s^-1 g^-1
Escherichia coli: beta-aspartyl-peptidase (EC 3.4.19.5), iaaA (P37595). Source: Expression, purification and catalytic activity of Lupinus luteus asparagine beta-amidohydrolase and its Escherichia coli homolog (PMID 15265041).
  - beta-L-Aspartyl-L-leucine + H2O => L-Leucine + L-Aspartate; recombinant; pH 7.5, 22 °C; kcat 0.631 ± 0.015 s^-1, kcat/Km(beta-L-Aspartyl-L-leucine) 4570 M^-1 s^-1, Vmax 2.51e-08 ± 6e-10 M s^-1, concentration(beta-L-Aspartyl-L-leucine) 5e-05 to 0.00135 M, Km(beta-L-Aspartyl-L-leucine) 0.000138 ± 1.4e-05 M
Lupinus luteus: beta-aspartyl-peptidase (EC 3.4.19.5), Q9ZSD6. Source: Expression, purification and catalytic activity of Lupinus luteus asparagine beta-amidohydrolase and its Escherichia coli homolog (PMID 15265041).
  - H2O + beta-L-Aspartyl-L-leucine => L-Aspartate + L-Leucine; tissue root; recombinant; pH 7.5, 22 °C; Km(beta-L-Aspartyl-L-leucine) 0.000136 ± 1.3e-05 M, kcat 0.813 ± 0.023 s^-1, kcat/Km(beta-L-Aspartyl-L-leucine) 5980 M^-1 s^-1, concentration(beta-L-Aspartyl-L-leucine) 0.0001 to 0.0025 M, Vmax 3e-08 ± 7e-10 M s^-1
Nostoc sp.: beta-aspartyl-peptidase (EC 3.4.19.5), all3922 (Q8YQB1). Source: Isoaspartyl dipeptidase activity of plant-type asparaginases (PMID 11988085).
  - beta-L-Aspartyl-L-leucine + H2O => L-Leucine + L-Aspartate; recombinant; pH 7.4, 35 °C; Vmax 7.5e-05 mol s^-1 g^-1, Vmax/Km(beta-L-Aspartyl-L-leucine) 0.2833 l g^-1 s^-1, Km(beta-L-Aspartyl-L-leucine) 0.00026 M
Synechocystis sp.: beta-aspartyl-peptidase (EC 3.4.19.5), sll0422 (P74383). Source: Isoaspartyl dipeptidase activity of plant-type asparaginases (PMID 11988085).
  - H2O + beta-L-Aspartyl-L-leucine => L-Leucine + L-Aspartate; recombinant; pH 7.4, 35 °C; Km(beta-L-Aspartyl-L-leucine) 0.00033 M, Vmax/Km(beta-L-Aspartyl-L-leucine) 0.75 l g^-1 s^-1, Vmax 0.000245 mol s^-1 g^-1